Lycopene biosynthesis in Nostoc sp. (strain PCC 7120 / SAG 25.82 / UTEX 2576)

Class: Carotenoid biosynthesis

Member: Zeta-carotene desaturase, gene crtQ (all2382), UniProt Q9R6X4, EC 1.3.5.6
  9,9'-di-cis-zeta-carotene + 2 a quinone = 7,7',9,9'-tetra-cis-lycopene + 2 a quinol [RHEA:30955]
  Cofactors: NAD(+), NADP(+), FAD
